Complex: mTOR complex (MTOR, RAPTOR)
Species: Homo sapiens
Database: CORUM
Description: mTOR/RAFT1/FRAP is the target of the immunosuppressive drug rapamycin and the central component of a nutrient- and hormone-sensitive signaling pathway that regulates cell growth.
Synonyms: Nutrient-sensitive complex NSC
Functions: cell morphogenesis; cell growth
Cell line: HEK293T cells
Purification: coimmunoprecipitation; far western blotting
Reference: PMID 12150925

Subunits (2):
- RPTOR (regulatory associated protein of MTOR complex 1): Regulatory-associated protein of mTOR
- MTOR (mechanistic target of rapamycin kinase): Serine/threonine-protein kinase mTOR
